# HBE1
Organism: Homo sapiens
Identifier: P02100
Protein name: Hemoglobin subunit epsilon

Regulation collected from pathway and interaction resources:
GATA1 (Erythroid transcription factor) represses transcription of HBE1 [ExTRI, GEREDB, NTNU.Curated, TRRUST, DoRothEA confidence D; PMID 7882983, 8423810, 9553070]
NFE2 (Transcription factor NF-E2 45 kDa subunit) induces transcription of HBE1 [ExTRI, NTNU.Curated, SIGNOR, TRRUST, DoRothEA confidence D; PMID 16287851, 8423810, 8887635]
BCL11A (BCL11 transcription factor A) represses transcription of HBE1 [ExTRI, Pavlidis2021; PMID 20395365, 23576758]
SATB1 (DNA-binding protein SATB1) induces transcription of HBE1 [ExTRI, GEREDB, NTNU.Curated, TRRUST, DoRothEA confidence D; PMID 15618465, 22825848]
SOX6 (Transcription factor SOX-6) represses transcription of HBE1 [ExTRI, NTNU.Curated; PMID 16462943, 17309816]
YY1 (Transcriptional repressor protein YY1) represses transcription of HBE1 [ExTRI, NTNU.Curated, TRRUST, DoRothEA confidence D; PMID 7882983, 9662337]
KLF11 (Krueppel-like factor 11) induces transcription of HBE1 [SIGNOR; PMID 10207080]
KLF2 (Krueppel-like factor 2) induces transcription of HBE1 [GEREDB, SIGNOR; PMID 15947087]
KLF3 (Krueppel-like factor 3) induces transcription of HBE1 [ExTRI, TRRUST, DoRothEA confidence D; PMID 12621553]
SIRT1 (NAD-dependent protein deacetylase sirtuin-1) represses transcription of HBE1 [TRRUST; PMID 22328728]
Binding partners, no direction known: HBA1 [HINT, HPRD, HuRI, IntAct; PMID 9665850, 11159543, 32296183]; HBZ [HuRI, IntAct; PMID 11159543, 32296183]

Intercellular roles and location: intracellular